Reaction: 3-amino-5-[(4-hydroxyphenyl)methyl]-4,4-dimethyl-2-pyrrolidin-2-one (MNXM1115707) + [mycofactocin precursor peptide]-C-terminal glycine (MNXM1135030) = [mycofactocin precursor peptide]-C-terminal glycyl-N-{5-[(4-hydroxyphenyl)methyl]-4,4-dimethyl-2-oxopyrrolidin-3-yl}acetamide (MNXM1135029) + H2O (WATER)
Not balanced or not checked.
Compounds:
- 3-amino-5-[(4-hydroxyphenyl)methyl]-4,4-dimethyl-2-pyrrolidin-2-one (MNXM1115707; chebi:150863), C13H19N2O2, charge 1, SMILES CC1(C)C(CC2=CC=C(O)C=C2)NC(=O)C1[NH3+]
- [mycofactocin precursor peptide]-C-terminal glycine (MNXM1135030; rheaG:16819)
- [mycofactocin precursor peptide]-C-terminal glycyl-N-{5-[(4-hydroxyphenyl)methyl]-4,4-dimethyl-2-oxopyrrolidin-3-yl}acetamide (MNXM1135029; rheaG:16818)
- H2O (WATER; mnx:WATER), H2O, charge 0, SMILES [H]O[H]

The same reaction in each source database:
- Rhea: [mycofactocin precursor peptide]-C-terminal glycyl-N-{5-[(4-hydroxyphenyl)methyl]-4,4-dimethyl-2-oxopyrrolidin-3-yl}acetamide + H2O = [mycofactocin precursor peptide]-C-terminal glycine + 3-amino-5-[(4-hydroxyphenyl)methyl]-4,4-dimethyl-2-pyrrolidin-2-one

Names: [mycofactocin precursor peptide] peptidase
EC numbers: 3.4.14.14 ([mycofactocin precursor peptide] peptidase)
Source identifiers: Rhea 65504
MetaNetX MNXR194447
